A compound

Properties:
  Formula: C12H10O
  Exact mass: 170.0732
  Mol weight: 170.2072

Name of this compound: 3-Hydroxybiphenyl
KEGG compound C14342
Also called: 3-Phenylphenol

Cross-references:
  CAS: 580-51-8
  PubChem: 17395342
  ChEBI: 34338
  NIKKAJI: J1.630F
